L-2-aminohexanoate + O2 + H2O = 2-oxohexanoate + H2O2 + NH4(+)
Rhea reaction RHEA:61268

Left side:
- L-2-aminohexanoate [L-2-aminohexanoic acid zwitterion]: CHEBI:58455; formula C6H13NO2, charge 0; SMILES CCCC[C@H]([NH3+])C(=O)[O-]
- O2 [dioxygen]: CHEBI:15379; formula O2, charge 0; SMILES O=O
- H2O [water]: CHEBI:15377; formula H2O, charge 0; SMILES O
Right side:
- 2-oxohexanoate: CHEBI:35177; formula C6H9O3, charge -1; SMILES CCCCC(=O)C(=O)[O-]
- H2O2 [hydrogen peroxide]: CHEBI:16240; formula H2O2, charge 0; SMILES OO
- NH4(+) [ammonium]: CHEBI:28938; formula H4N, charge 1; SMILES [NH4+]
Reaction SMILES (left to right): CCCC[C@H]([NH3+])C(=O)[O-].O=O.[H]O[H]>>CCCCC(=O)C(=O)[O-].[H]OO[H].[H][N+]([H])([H])[H]
Status: approved, chemically balanced.
Gene Ontology function: GO:0001716 L-amino-acid oxidase activity
Specific form of: an L-alpha-amino acid + O2 + H2O = a 2-oxocarboxylate + H2O2 + NH4(+) (RHEA:13781)

Enzymes curated in Swiss-Prot (3 proteins, 3 organisms):
- Bothrops leucurus (Whitetail lancehead): L-amino-acid oxidase (P0DI89; experimental; PMID:21539897)
- Calloselasma rhodostoma (Malayan pit viper) (Agkistrodon rhodostoma): L-amino-acid oxidase (P81382; experimental; PMID:8080286)
- Naja kaouthia (Monocled cobra) (Naja siamensis): L-amino-acid oxidase (P0C2D4; experimental; PMID:1612186)

Literature: PMID:8080286
